4-chlorobiphenyl
Homo sapiens, Comparative Toxicogenomics Database, MeSH C006983

4-chlorobiphenyl metabolite results in increased expression of mRNA:
- G6PD, HK2, PKM (PMID 25417049)

4-chlorobiphenyl metabolite results in decreased expression of mRNA:
- SDHC, SDHD (PMID 25417049)
- SOD2 (PMID 20163859)

4-chlorobiphenyl results in decreased activity of protein:
- CYP1A2 (PMID 15916432)

4-chlorobiphenyl metabolite binds to protein:
- SULT2A1 (PMID 24508592)

Interactions in context:
- PTGS2 protein results in increased oxidation of 4-chlorobiphenyl metabolite (PMID 19105592)
- [PTGS2 protein results in increased oxidation of 4-chlorobiphenyl metabolite] which results in increased chemical synthesis of Quinones (PMID 19105592)
- 4-chlorobiphenyl metabolite results in decreased expression of and results in decreased activity of SOD2 protein (PMID 20163859)
- SULT1A1 protein results in increased sulfation of 4-chlorobiphenyl metabolite (PMID 23584369)
- 4-chlorobiphenyl metabolite inhibits the reaction [SULT2A1 protein results in increased sulfation of Dehydroepiandrosterone] (PMID 24508592)
- 4-chlorobiphenyl metabolite inhibits the reaction [1-anilino-8-naphthalenesulfonate binds to TTR protein] (PMID 23584369)

Effects on cell and tissue processes:
- 4-chlorobiphenyl analog inhibits the reaction [TTR protein results in increased amyloid fibril formation] (PMID 25595224)
- 4-chlorobiphenyl metabolite results in decreased cell population proliferation, in Keratinocytes, Cell Line (PMID 25417049)
- 4-chlorobiphenyl metabolite results in decreased cell population proliferation, in Prostate, Epithelial Cells, Cell Line (PMID 20163859)
- Dehydroepiandrosterone promotes the reaction [4-chlorobiphenyl metabolite results in decreased cell population proliferation], in Keratinocytes, Cell Line (PMID 25417049)
- polyethylene glycol-superoxide dismutase inhibits the reaction [4-chlorobiphenyl metabolite results in decreased cell population proliferation], in Prostate, Epithelial Cells, Cell Line (PMID 20163859)
- 4-chlorobiphenyl metabolite results in increased glutathione biosynthetic process, in Keratinocytes, Cell Line (PMID 25417049)
- 4-chlorobiphenyl metabolite results in increased reactive oxygen species biosynthetic process, in Prostate, Epithelial Cells, Cell Line (PMID 20163859)
- polyethylene glycol-superoxide dismutase inhibits the reaction [4-chlorobiphenyl metabolite results in increased reactive oxygen species biosynthetic process], in Prostate, Epithelial Cells, Cell Line (PMID 20163859)
- 4-chlorobiphenyl metabolite results in increased reactive oxygen species metabolic process, in Keratinocytes, Cell Line (PMID 25417049)
- [SDHC protein co-treated with SDHD protein] inhibits the reaction [4-chlorobiphenyl metabolite results in increased reactive oxygen species metabolic process], in Keratinocytes, Cell Line (PMID 25417049)
- 4-chlorobiphenyl metabolite results in decreased succinate dehydrogenase (ubiquinone) activity, in Keratinocytes, Cell Line (PMID 25417049)
- [SDHC protein co-treated with SDHD protein] inhibits the reaction [4-chlorobiphenyl metabolite results in decreased succinate dehydrogenase (ubiquinone) activity], in Keratinocytes, Cell Line (PMID 25417049)
